APC2: pathway-derived functional interactions
Reactome functional interaction network. Organism: Homo sapiens.

- APC2 is acted on by [catalysis, same complex] CSNK1A1, CSNK1D, CSNK1E, CSNK1G2, CSNK1G3, GSK3B.
- APC2 is acted on by [expression control] EP300, MYC.
- APC2 is functionally linked, without direction, to [same complex, shared input] AXIN1, BTRC, CTNNB1, FBXW11, PPP2CB, PPP2R5A, PPP2R5B, PPP2R5C, PPP2R5D, PPP2R5E, TBL1X, TBL1XR1, TBL1Y.